2-heptyl-4-[(1H-indol-3-yl)methyl]-4,5-dihydro-1,3-oxazol-5-one + O2 = (E)-heptyltryptazolone + H2O2
Rhea reaction RHEA:88515

Left side:
- 2-heptyl-4-[(1H-indol-3-yl)methyl]-4,5-dihydro-1,3-oxazol-5-one [2-heptyl‐4-[(1H-indol-3-yl)methyl]-4,5-dihydro‐1,3-oxazol‐5-one]: CHEBI:747704; formula C19H24N2O2, charge 0
- O2 [dioxygen]: CHEBI:15379; formula O2, charge 0; SMILES O=O
Right side:
- (E)-heptyltryptazolone: CHEBI:747691; formula C19H22N2O2, charge 0
- H2O2 [hydrogen peroxide]: CHEBI:16240; formula H2O2, charge 0; SMILES OO
Status: approved, chemically balanced.
Specific form of: 2-alkyl-4-[(1H-indol-3-yl)methyl]-4,5-dihydro-1,3-oxazol-5-one + O2 = an (E)-alkyltryptazolone + H2O2 (RHEA:88259)

Literature: PMID:41429352
